Protein: Th (tyrosine hydroxylase)
Species: Mus musculus
Database: PhosphoSitePlus regulatory sites
Protein type: Amino Acid Metabolism - tyrosine; EC 1.14.16.2; Endoplasmic reticulum; Mitochondrial; Oxidoreductase; Vesicle
UniProt: P24529

Modified sites with a known effect (3):
- S19 phosphorylation: KGFRRAVsEQDTKQA | domain TOH_N | function: phosphorylation | process: neural plasticity | note: IRL790-induced neurotransmission; SNCA S129A mutant has higher PPP2CA activation inhibiting TH S19 phosphorylation. | PMID 20356833; 32358047
- S31 phosphorylation: KQAEAVTsPRFIGRR | domain TOH_N | function: protein stabilization; enzymatic activity, induced | process: neural plasticity | note: IRL790-induced neurotransmission | PMID 15471880; 32358047
- S40 phosphorylation: RFIGRRQsLIEDARK | domain TOH_N | function: enzymatic activity, induced | process: neural plasticity | note: IRL790-induced neurotransmission | PMID 17507557; 18674600; 32358047; 33769619
